Protein: SRS2
Species: Saccharomyces cerevisiae S288C
Database: Gene Ontology annotations (SGD)
Regulator gene: S000003628, DNA helicase SRS2

Activated targets (1):
- MUS81 (S000002794), Mus81p: target of enzyme activator activity, direct assay, PMID 25765656
